MNXR182124: RXN-10450.c.metaexp.CPD-11260_CPD-731

Reaction: (+)-7-isojasmonate (MNXM5997) + H2O (WATER) = tuberonate (MNXM736696)
Not balanced or not checked.
Compounds:
- (+)-7-isojasmonate (MNXM5997; chebi:136179), C12H17O3, charge -1, SMILES CC/C=C\C[C@@H]1C(=O)CC[C@@H]1CC(=O)[O-]
- H2O (WATER; mnx:WATER), H2O, charge 0, SMILES [H]O[H]
- tuberonate (MNXM736696; chebi:136182), C12H17O4, charge -1, SMILES O=C([O-])C[C@H]1CCC(=O)[C@H]1C/C=C\CCO

The same reaction in each source database:
- ModelSEED rxn37021 (RXN-10450.c.metaexp.CPD-11260_CPD-731): H2O + (+)-7-Isojasmonic acid = 2 H+ + Z-12-hydroxyjasmonate
